Alterochromide B, Bromoalterochromide B, Dibromoalterochromide B, Alterochromide B' and 2 more biosynthetic gene cluster from Pseudoalteromonas  T1lg65 (MIBiG BGC0003074)

Organism: Pseudoalteromonas  T1lg65 (NCBI taxon 2077101)
Biosynthetic class: NRPS, Type I (thioesterases altM (Type I); release by hydrolysis [doi:10.1128/aem.01779-23]; release by macrolactonization [doi:10.1128/aem.01779-23])
Locus: PQBW01000002.1, positions 307955-341936. Evidence linking the locus to the compound: Knock-out studies [doi:10.1128/aem.01779-23]; Homology-based prediction [doi:10.1128/aem.01779-23]; Enzymatic assays [doi:10.1128/aem.01779-23]
Annotation: completeness complete, quality questionable, entry retired (validation failed).

Compounds
- Alterochromide B: C40H53N7O10, 791.3854 Da; SMILES CC[C@@H](C)[C@H]1C(=O)O[C@@H]([C@@H](C(=O)N[C@H](C(=O)N[C@H](C(=O)N[C@H](C(=O)N1)CC(=O)N)CC(=O)N)C(C)C)NC(=O)/C=C/C=C/C=C/C=C/C=C/C2=CC=C(C=C2)O)C; structure evidence: Mass spectrometry [doi:10.1021/sb500280q]; database ids npatlas:NPA020103
- Bromoalterochromide B: C40H52BrN7O10, 869.2959 Da; SMILES CC[C@@H](C)[C@H]1C(=O)O[C@@H]([C@@H](C(=O)N[C@H](C(=O)N[C@H](C(=O)N[C@H](C(=O)N1)CC(=O)N)CC(=O)N)C(C)C)NC(=O)/C=C/C=C/C=C/C=C/C=C/C2=CC(=C(C=C2)O)Br)C; structure evidence: Mass spectrometry [doi:10.1021/sb500280q]; database ids npatlas:NPA020107
- Dibromoalterochromide B: C40H51Br2N7O10, 947.2064 Da; SMILES CC[C@@H](C)[C@H]1C(=O)O[C@@H]([C@@H](C(=O)N[C@H](C(=O)N[C@H](C(=O)N[C@H](C(=O)N1)CC(=O)N)CC(=O)N)C(C)C)NC(=O)/C=C/C=C/C=C/C=C/C=C/C2=CC(=C(C(=C2)Br)O)Br)C; structure evidence: Mass spectrometry [doi:10.1021/sb500280q]; database ids npatlas:NPA020112
- Alterochromide B': C40H53N7O10, 791.3854 Da; SMILES C[C@@H]1[C@@H](C(=O)N[C@H](C(=O)N[C@H](C(=O)N[C@H](C(=O)N[C@H](C(=O)O1)CC(C)C)CC(=O)N)CC(=O)N)C(C)C)NC(=O)/C=C/C=C/C=C/C=C/C=C/C2=CC=C(C=C2)O; structure evidence: Mass spectrometry [doi:10.1021/sb500280q]; database ids npatlas:NPA020104
- Bromoalterochromide B': C40H52BrN7O10, 869.2959 Da; SMILES C[C@@H]1[C@@H](C(=O)N[C@H](C(=O)N[C@H](C(=O)N[C@H](C(=O)N[C@H](C(=O)O1)CC(C)C)CC(=O)N)CC(=O)N)C(C)C)NC(=O)/C=C/C=C/C=C/C=C/C=C/C2=CC(=C(C=C2)O)Br; structure evidence: Mass spectrometry [doi:10.1021/sb500280q]; database ids npatlas:NPA020108
- Dibromoalterochromide B': C40H51Br2N7O10, 947.2064 Da; SMILES C[C@@H]1[C@@H](C(=O)N[C@H](C(=O)N[C@H](C(=O)N[C@H](C(=O)N[C@H](C(=O)O1)CC(C)C)CC(=O)N)CC(=O)N)C(C)C)NC(=O)/C=C/C=C/C=C/C=C/C=C/C2=CC(=C(C(=C2)Br)O)Br; structure evidence: Mass spectrometry [doi:10.1021/sb500280q]; database ids npatlas:NPA020113

Annotated genes
- altA: tyrosine ammonia lyase
- altB: acyl carrier protein
- altC: acyl-CoA synthase
- altD: beta-ketoacyl synthase
- altE: ABC transporter ATP-binding protein
- altF: ABC transporter permease
- altG: 3-hydroxyacyl-[acyl-carrier-protein] dehydratase
- altH: 3-oxoacyl-[acyl-carrier-protein] reductase
- altI: hypothetical protein
- altJ: Linear gramicidin dehydrogenase
- altK: non-ribosomal peptide synthetase
- altL: non-ribosomal peptide synthetase
- altM: non-ribosomal peptide synthetase
- altN: FAD-binding domain-containing protein

Operon: altA, altK, altN, altH, altG, altI, altB, altC, altM, altL, altD, altF, altJ, altE

References: doi:10.1128/aem.01779-23, doi:10.1021/sb500280q